asah1b (ZFIN:ZDB-GENE-040426-1512)
GO-CAM causal activity model. Organism: Danio rerio.

Annotated activities:
- asah1b has N-acylsphingosine amidohydrolase activity [mutant phenotype: PMID 22703880]
- asah1b acts causally upstream of or within collateral sprouting [mutant phenotype: PMID 22703880]